Regulon: whcD regulon
Species: Corynebacterium glutamicum ATCC 13032
Database: Abasy Atlas
Regulator gene: cg0850

Activated targets (1):
- WhcD-WhiA: strong evidence
